3-deoxy-D-manno-octulosonate biosynthesis in Helicobacter pylori (strain ATCC 700392 / 26695) (Campylobacter pylori)

Class: Carbohydrate biosynthesis

Sub-pathway: 3-deoxy-D-manno-octulosonate from D-ribulose 5-phosphate
Step 2 of 3: 2-dehydro-3-deoxyphosphooctonate aldolase, gene kdsA (HP_0003), UniProt P56060, EC 2.5.1.55
  D-arabinose 5-phosphate + phosphoenolpyruvate + H2O = 3-deoxy-alpha-D-manno-2-octulosonate-8-phosphate + phosphate [RHEA:14053]
  Location: Cytoplasm
